The Major Facilitator Superfamily (MFS) (TC 2.A.1) (part 6 of 15)

Transporter Classification Database family. Class 2: Electrochemical Potential-driven Transporters; subclass 2.A: Porters (uniporters, symporters, antiporters). Superfamily: Major Facilitator (MFS) Superfamily. 1028 transport systems.

2.A.1.3.43  MFS efflux pump, AmvA (AedF). Mediates drug, dye, detergent, antibiotic and disinfectant resistance (Rajamohan et al., 2010; Hassan et al. 2011). 98.6% identical to AdeF (2.A.1.3.46).
Example: AmvA of Acinetobacter baumannii (C4PAW9) [Bacteria]
Substrates: disinfectant, detergent, drug, dye
Protein: C4PAW9 - Major facilitator superfamily efflux pump - Acinetobacter baumannii - 14 TMS
PMIDs: 20573661
Pfam: PF07690

2.A.1.3.44  MDR pump, AdeF (AmvA) exports ethidium, DAPI, and chlorhexidine (Hassan et al. 2011). 98.6% identical to AmvA (2.A.1.3.45).
Example: AdeF of Acinetobacter baumannii (A3M6E0) [Bacteria]
Substrates: nifedipine, ethidium, chlorhexidine
Protein: A3M6E0 - Methyl viologen resistance protein (MFS superfamily) - Acinetobacter baumannii (strain ATCC 17978 / NCDC KC 755) - 14 TMS
PMIDs: 17344419
Pfam: PF07690

2.A.1.3.45  Putative MFS permease TMSs 10-13 (shows limited sequence similarity with TMSs 2-5 in 9.B.111.1.1 and 9.B.111.1.2).
Example: MFS permease of Bilophila wadsworthia (E5Y3Y1) [Bacteria]

2.A.1.3.46  The phenicol (florfenicol/chloramphenicol) exporter, FexB (Liu et al., 2012)
Example: FexB of Enterococcus faecium (G9FS16) [Firmicutes]
Substrates: chloramphenicol, florfenicol
Protein: G9FS16 - Florfenicol exporter protein,FexB - Enterococcus faecium - 14 TMS
PMIDs: 22096043
Pfam: PF07690

2.A.1.3.47  The trichothecene efflux pump, TRI12 (Alexander et al., 1999; Wuchiyama et al., 2000). Trichothecenes are plant growth promoters and bio-control agents (See also Fang et al. (2012)). TRI12 secretes toxic trichothecene compounds like T-2 toxin, nivalenol and deoxynivalenol.
Example: TRI12 of Fusarium sporotrichioides (Q9C1B3) [Fungi]
Substrates: trichothecene
Protein: TRI12 (Q9C1B3) - Trichothecene efflux pump TRI12 - Fusarium sporotrichioides - 13 TMS
PMIDs: 9435078, 11352533, 12039755
Pfam: PF06609

2.A.1.3.48  Multidrug-efflux transporter Rv1634/MT1670 of 471 aas and 14 TMSs. Both Rv1634 and Rv1258c are believed to play a major role in drug resistance by altering the protein pump that is required to remove the active drug compounds from the bacterial cell (Panja et al. 2019). Ciprofloxacin and norfloxacin are substrates, to which M. tuberculosis strains have become resistant. The expulsion of the drugs to the outside the bacterial cell occurs through the alternating-access mechanism of N and C-terminal domains (Singh and Akhter 2021).
Example: Rv1634 of Mycobacterium tuberculosis [Bacteria]
Substrates: ciprofloxacin, norfloxacin, drug
Protein: MT1670 (O06151) - Probable multidrug-efflux transporter MT1670 - Mycobacterium tuberculosis (strain CDC 1551 / Oshkosh) - 14 TMS - Cell membrane / Multi-pass membrane protein
PMIDs: 9634230, 12218036, 12520088
Pfam: PF07690

2.A.1.3.49  Multidrug resistance protein Stp (Spectinomycin tetracycline efflux pump)
Example: Stp of Myconbacterium tuberculosis [Bacteria]
Substrates: spectinomycin, tetracycline, drug
Protein: stp (P71879) - Multidrug resistance protein Stp - Mycobacterium tuberculosis (strain CDC 1551 / Oshkosh) - 15 TMS - Cell membrane / Multi-pass membrane protein
PMIDs: 9634230, 12218036, 17242035
Pfam: PF07690

2.A.1.3.50  Multidrug resistance protein 3 (Multidrug-efflux transporter 3) or Brm3, of 512 aas and 14 TMSs. Resistance to puromycin, tosofloxacin, norfloxacin, acriflavin, ethidium, and tetraphenyl phosphonium, but not ofloxacin, nalidixic acid or carbonyl cyanide m-chlorophenylhydrazone (Ohki and Murata 1997). A spontaneous B. subtilis mutant isolated in the presence of a high concentration of puromycin acquired a multidrug-resistant phenotype due to high level expression of the bmr3 gene (Ohki and Tateno 2004), and selection for improved synthesis of menaquinone-7 also caused increased expression (Cui et al. 2020).
Example: Bmr3 of Bacillus subtilis [Bacilli]
Substrates: 3,6-diamino-10-methylacridinium chloride, ethidium bromide, tetraphenylphosphonium, norfloxacin, puromycin, drug
Protein: bmr3 (P96712) - Multidrug resistance protein 3 - Bacillus subtilis (strain 168) - 14 TMS - Cell membrane / Multi-pass membrane protein
PMIDs: 9023234, 9384377, 19383706
Pfam: PF07690

2.A.1.3.51  Probable transport protein HsrA (High-copy suppressor of RspA)
Example: HsrA of Escherichia coli [Bacteria]
Protein: hsrA (P31474) - Probable transport protein HsrA - Escherichia coli (strain K12) - 14 TMS - Cell inner membrane / Multi-pass membrane protein
PMIDs: 7686882, 9278503, 16738553, 10754234, 15919996
Pfam: PF07690

2.A.1.3.52  Drug resistance protein YOR378W. Does not export boron (Bozdag et al. 2011).
Example: YOR378W of Saccharomyces cerevisiae [Fungi]
Substrates: drug
Protein: AMF1 (Q08902) - Low affinity ammonium transporter - Saccharomyces cerevisiae (strain ATCC 204508 / S288c) (Baker's yeast) - 14 TMS - Cell membrane / Multi-pass membrane protein
PMIDs: 9169874, 11562456, 16278933, 16847258
Pfam: PF07690

2.A.1.3.53  Azole resistance protein 1
Example: AZR1 of Saccharomyces cerevisiae [Fungi]
Substrates: 1H-pyrrole, azole
Protein: AZR1 (P50080) - Azole resistance protein 1 - Saccharomyces cerevisiae (strain ATCC 204508 / S288c) (Baker's yeast) - 14 TMS - Cell membrane / Multi-pass membrane protein
PMIDs: 8701610, 9169869, 11113970, 12529331, 16847258
Pfam: PF07690

2.A.1.3.54  Protein SGE1 (10-N-nonyl acridine orange resistance protein) (Crystal violet resistance protein)
Example: SGE1 of Saccharomyces cerevisiae [Fungi]
Substrates: crystal violet, crystal violet
Protein: SGE1 (P33335) - Protein SGE1 - Saccharomyces cerevisiae (strain ATCC 204508 / S288c) (Baker's yeast) - 14 TMS - Membrane / Multi-pass membrane protein
PMIDs: 8349103, 8058039, 9271105, 9169875, 9483795, 16847258
Pfam: PF07690

2.A.1.3.55  Uncharacterized MFS-type transporter YubD
Example: YubD of Bacillus subtilis [Bacilli]
Protein: yubD (O32084) - Uncharacterized MFS-type transporter YubD - Bacillus subtilis (strain 168) - 14 TMS - Cell membrane / Multi-pass membrane protein
PMIDs: 9384377
Pfam: PF07690

2.A.1.3.56  Putative MFS drug exporter of 461 aas and 14 TMSs.
Example: Porter of Paenibacillus polymyxa
Protein: E0RLJ2 - Permease of the major facilitator superfamily - Paenibacillus polymyxa (strain E681) - 14 TMS

2.A.1.3.57  Uncharacterized MFS-type transporter YwoD
Example: YwoD of Bacillus subtilis [Bacilli]
Protein: ywoD (P94574) - Uncharacterized MFS-type transporter YwoD - Bacillus subtilis (strain 168) - 14 TMS - Cell membrane / Multi-pass membrane protein
PMIDs: 9353933, 9384377
Pfam: PF07690

2.A.1.3.58  Uncharacterized MFS-type transporter YfiU
Example: YfiU of Bacillus subtilis [Bacilli]
Protein: yfiU (O31563) - Uncharacterized MFS-type transporter YfiU - Bacillus subtilis (strain 168) - 14 TMS - Cell membrane / Multi-pass membrane protein
PMIDs: 8946165, 9384377
Pfam: PF07690

2.A.1.3.59  MDR efflux pump, NorC (Truong-Bolduc et al. 2006). Proposed to be a quinolone resistance exporter, NorB (Marklevitz and Harris 2016). The 3-d x-ray structure at 3.6 Å resolution has been solved in an outward open configuration (Kumar et al. 2021). The structure shows that NorC specifically interacts with an organic cation, tetraphenylphosphonium. Multidrug-resistance in S. aureus is inhibited by the endocannabinoid, anandamide (Sionov et al. 2022).
Example: NorC (NorB) of Staphylococcus aureus [Firmicutes]
Substrates: diterpene, quinolone
Protein: D1GUL7 - Putative transporter protein - Staphylococcus aureus (strain TW20 / 0582) - 14 TMS

2.A.1.3.60  MDR efflux pump, SdrM. Exports norfloxacin, acriflavin and ethidium bromide (Yamada et al. 2006). Multidrug-resistance in S. aureus is inhibited by the endocannabinoid, anandamide (Sionov et al. 2022).
Example: SdrM of Staphylococcus aureus [Firmicutes]
Substrates: 3,6-diamino-10-methylacridinium chloride, ethidium bromide, norfloxacin
Protein: sdrM (Q99S97) - Multidrug efflux pump SdrM - Staphylococcus aureus (strain N315) - 14 TMS

2.A.1.3.61  MDR efflux pump, MdeA. Exports quaternary ammonium compounds and antibiotics (Huang et al. 2004). Also exports hoechst 33342, doxorubicin, daunorubicin, tetraphenyl phosphonium, ethidium bromide and rhodamine 6G (Yamada et al. 2006). Multidrug-resistance in S. aureus is inhibited by the endocannabinoid, anandamide (Sionov et al. 2022).
Example: MdeA of Staphylococcus aureus [Firmicutes]
Substrates: rhodamine 6G, ethidium bromide, quaternary ammonium salt, tetraphenylphosphonium, 2'-(4-ethoxyphenyl)-5-(4-methylpiperazin-1-yl)-2,5'-bibenzimidazole, doxorubicin, daunorubicin, antimicrobial agent
Protein: Q7A3S4 - SA2203 protein - Staphylococcus aureus (strain N315) - 14 TMS

2.A.1.3.62  MDR efflux pump, AedC (Hassan et al. 2011). Shown to export chloramphenicol and tetracycline.
Example: AedC of Acinetobacter baumannii [Proteobacteria]
Substrates: chloramphenicol, tetracycline
Protein: A3M347 - Putative MFS family drug transporter - Acinetobacter baumannii (strain ATCC 17978 / NCDC KC 755) - 15 TMS

2.A.1.3.63  Iron homeostasis protein, AedD; may function in siderophore export (Hassan et al. 2011).
Example: AedD of Acinetobacter baumannii [Proteobacteria]
Substrates: siderophore
Protein: A3M582 - Putative RND family drug transporter - Acinetobacter baumannii (strain ATCC 17978 / NCDC KC 755) - 14 TMS

2.A.1.3.64  Uptake permease for cholate (steroid) metabolites, CamM of 513 aas and 14 TMSs. Uptake of 3,7(R),12(S)-trihydroxy-9-oxo-9,10-seco-23,24-bisnorchola-1,3,5(10)-trien-22-oate was observed (Swain et al. 2012).
Example: CamM of Rhodococcus jostii [Actinobacteria]
Substrates: cholate
Protein: Q0S4G7 - Multidrug transporter, MFS superfamily protein - Rhodococcus sp. (strain RHA1) - 14 TMS

2.A.1.3.65  ThMFS1 of 563 aas and 14 TMSs. Catalyzes export of fungicides causing tolerance. It exports trichodermin, but it is not the only exporter of this secondary metabolite (Liu et al. 2012). Trichothecenes are the sesquiterpenes secreted by Trichoderma spp. residing in the rhizosphere. These compounds have been reported to act as plant growth promoters and bio-control agents (Chaudhary et al. 2016).
Example: MFS1 of Trichoderma harzianum (Hypocrea lixii) [Fungi]
Substrates: trichodermin
Protein: H2E274 - MFS multidrug transporter - Trichoderma harzianum - 14 TMS

2.A.1.3.66  MFS permease of 413 aas and 12 TMSs. Encoded within the SoxR regulon; possibly a drug exporter (Naseer et al. 2014).
Example: MFS permease of Pseudomonas aeruginosa [Proteobacteria]
Substrates: drug
Protein: PA3718 (Q9HXS3) - Probable major facilitator superfamily (MFS) transporter - Pseudomonas aeruginosa (strain ATCC 15692 / PAO1 / 1C / PRS 101 / LMG 12228) - 12 TMS

2.A.1.3.67  MFS porter of 462 aas and 14 TMSs
Example: MFS porter of Deinococcus radiodurans [Deinococcus/Thermus]
Protein: Q9RSM6 - Uncharacterized protein - Deinococcus radiodurans (strain ATCC 13939 / DSM 20539 / JCM 16871 / LMG 4051 / NBRC 15346 / NCIMB 9279 / R1 / VKM B-1422) - 14 TMS

2.A.1.3.68  The PfMFS transporter (551 aas; 14 putative TMSs) is involved in the acid resistance and intracellular pH homeostasis of Penicillium funiculosum (Xu et al. 2014). This protein (AIJ02309) was not in UniProt when enterred into TCDB, and its closest orthologue, PmMFS of Penicillium marneffei, is therefore presented here. These two proteins are 82% identical.
Example: PfMFS of Talaromyces (Penicillium) funiculosum [Fungi]
Substrates: acid
Protein: B6Q577 - Putative uncharacterized protein - Penicillium marneffei (strain ATCC 18224 / CBS 334.59 / QM 7333) - 14 TMS

2.A.1.3.69  Drug resistance pump, YMR279c of 540 aas. When overexpressed, confers boron resistance, but is not induced by boron (Bozdag et al. 2011).
Example: YMR279c of Saccharomyces cerevisiae (Baker's yeast)
Substrates: drug
Protein: YMR279C (Q03263) - Uncharacterized transporter YMR279C - Saccharomyces cerevisiae (strain ATCC 204508 / S288c) (Baker's yeast) - 13 TMS - Membrane / Multi-pass membrane protein

2.A.1.3.70  Probable exporter of aromatic compounds of 559 aas and 16 putative TMSs in an apparent 4 + 4 + 4 + 4 arrangement. May function in aromatic compoound detoxification. Regulated by a MarR-like transcriptional regulator that is encoded in the same operon. A ten-fold induction occurs in response to aromatic aldehydes such as benzaldehyde (Fiorentino et al. 2007). The same MarR protein controls transcription of a gene encoding an NADH-dependent alcohol dehydrogenase (Sso2536).
Example: Sso1351 of Sulfolobus solfataricus
Substrates: arenecarbaldehyde, aromatic compound
Protein: SSO_RS06615 (Q97YH0) - Permease, multidrug efflux - Sulfolobus solfataricus (strain ATCC 35092 / DSM 1617 / JCM 11322 / P2) - 16 TMS

2.A.1.3.71  Putative multidrug-resistance exporter of 553 aas and 14 putative TMSs, KNQ1. It is a drug efflux permease for several toxic compounds that in multiple copies confer increased dithiothreitol resistance. KNQ1 does not export dithiothreitol or function in recombinant protein secretion. KNQ1 gene amplification or deletion resulted in enhanced transcription of iron transport genes, suggesting, a role in iron homeostasis on which dithiothreitol tolerance may depend (Marchi et al. 2007).
Example: KNQ1 of Kluyveromyces lactis (Yeast) (Candida sphaerica)
Substrates: drug
Protein: Q874B4 - Drug efflux permease KNQ1 - Kluyveromyces lactis (Yeast) - 13 TMS

2.A.1.3.72  Riboflavin transporter of 456 aas and 14 TMSs, RibZ (Gutiérrez-Preciado et al. 2015).
Example: RibZ of Peptoclostridium difficile (Clostridium difficile)
Substrates: riboflavin, riboflavin
Protein: ribZ (Q180E3) - Riboflavin transporter RibZ - Clostridioides difficile (strain 630) (Peptoclostridium difficile) - 14 TMS - Cell membrane / Multi-pass membrane protein

2.A.1.3.73  Multidrug resistance Mfs1 protein of 583 aas and 14 TMSs. Exports natural mycotoxins and a variety of fungicides in Mycosphaerella graminicola (Roohparvar et al. 2007). Etridiazole (EDZ) is a thiadiazole-containing fungicide commonly used to control Pythium and Phytophthora spp. Studies have shown that EDZ is teratogenic. A zebrafish (Danio rerio; ZF) model has been used to explore the molecular pathways associated with EDZ toxicity, and itwas concluded that there are several (Vasamsetti et al. 2023).
Example: MDR exporter, Mfs1 of Zymoseptoria tritici (Speckled leaf blotch fungus) (Septoria tritici)
Substrates: Cercosporin, etridiazole, fungicide, mycotoxin
Protein: A4ZGP3 - Major facilitator superfamily transporter - Zymoseptoria tritici (Speckled leaf blotch fungus) - 14 TMS

2.A.1.3.74  Polyamine/cationinc amino acid exporter, CmgA. Exports L-lysine, L-arginine, L-citrulline, the diamine/polyamine, putrescine, cadaverine, and possibly spermdine and spermine (Nguyen et al. 2015 ;Lubitz et al. 2016).
Example: CmgA of Corynebacterium glutamicum
Substrates: L-lysine, L-citrulline, L-arginine, spermidine, spermine, putrescine, cadaverine
Protein: CGL_RS13030 (Q8NMG4) - Permeases of the major facilitator superfamily - Corynebacterium glutamicum (strain ATCC 13032 / DSM 20300 / JCM 1318 / LMG 3730 / NCIMB 10025) - 14 TMS

2.A.1.3.75  Erythromycin/macrolide export system of 499 aas and 14 TMSs, ErmB (Zhou et al. 2014).
Example: ErmB of Streptococcus pyogenes
Protein: I7QYF9 - Major facilitator superfamily protein - Streptococcus canis FSL Z3-227 - 14 TMS

2.A.1.3.76  MFS transporter of 530 aas and 14 TMSs, SgvT1. Exports griseoviridin and viridogrisein (etamycin) (Xie et al. 2017).
Example: SgvT1 of Streptomyces griseoviridis
Protein: AGN74873.1 - major facilitator transporter - Streptomyces griseoviridis - 14 TMS

2.A.1.3.77  Drug resistance efflux porter, SgvT3 of 464 aas and 14 TMSs. (Xie et al. 2017).
Example: SgvT3 of Streptomyces griseoviridis
Protein: AGN74899.1 - EmrB/QacA subfamily drug resistance transporter - Streptomyces griseoviridis - 14 TMS

2.A.1.3.78  Drug resistance pump, EfpA of 530 aas and 14 TMSs. May function with IniABC (see TC# 9.B.282), shown to influence resistance to several drugs (Colangeli et al. 2007). CryoEM structures of the essential drug efflux pump EfpA from Mycobacterium tuberculosis reveal the mechanisms of substrate transport and small-molecule inhibition (Wang et al. 2024). It exists in an outward-open conformation, either bound to three endogenous lipids or the inhibitor BRD-8000.3. Three lipids inside EfpA span from the inner leaflet to the outer leaflet of the membrane. BRD-8000.3 occupies one lipid site at the level of inner membrane leaflet, competitively inhibiting lipid binding. EfpA resembles the related lysophospholipid transporter MFSD2A (TC# 2.A.2.3.8) in both overall structure and lipid binding sites and may function as a lipid flippase (Wang et al. 2024).
Example: EfpA of Mycobacterium tuberculosis
Protein: efpA (P9WJY5) - Uncharacterized MFS-type transporter EfpA - Mycobacterium tuberculosis (strain ATCC 25618 / H37Rv) - 14 TMS - Cell membrane / Multi-pass membrane protein

2.A.1.3.79  Multidrug resistance MFS exporter, MFS54 of 538 aas and 14 TMSs. A fungal mutant lacking AaMFS54 produced fewer conidia and showed increased sensitivity to many potent oxidants (potassium superoxide and singlet-oxygen generating compounds) as well as xenobiotics (2,3,5-triiodobenzoic acid and 2-chloro-5-hydroxypyridine), and fungicides (clotrimazole, fludioxonil, vinclozolin, and iprodione) (Lin et al. 2018). Virulence assays on citrus leaves inoculated by spraying with spores revealed that AaMFS54 mutant induced less severe lesions than wild-type.
Example: MFS54 of Alternaria alternata
Substrates: 2,3,5-triiodobenzoic acid, xenobiotic
Protein: OWY53006.1 - MFS general substrate transporter - Alternaria alternata - 14 TMS

2.A.1.3.80  Uncharacterized EmrB/QacA-like durg resistance transporter of 540 aas and 14 TMSs. The gene encoding this protein is adjacent to a 3 component putative ABC drug exporter of TC# 3.A.1.122.32.
Example: U-MFS porter of Cellulomonas flavigena
Protein: D5UKP1 - Drug resistance transporter, EmrB/QacA subfamily - Cellulomonas flavigena (strain ATCC 482 / DSM 20109 / NCIB 8073 / NRS 134) - 12 TMS

2.A.1.3.81  multidrug (tetracycline, kanamycin, rhodamin 6G, ampicillin, acriflavine, ethidium bromide, and tetraphenylphosphonium chloride) resistance exporter, MdeA, of 453 aas and 14 TMSs (Kim et al. 2013).
Example: MdeA of Streptococcus mutans
Substrates: rhodamine 6G, 3,6-diamino-10-methylacridinium chloride, ethidium bromide, ampicillin, tetracycline, kanamycin
Protein: WP_024786390.1 - multidrug efflux MFS transporter MdeA - Streptococcus mutans - 14 TMS

2.A.1.3.82  Multidrug resistance transporter protein of 519 aas and 14 TMSs. It exports 2-thiocyanatopyridine derivatives (Nunvar et al. 2019).
Example: MDR pump of Burkholderia cenocepacia (Burkholderia cepacia)
Substrates: drug
Protein: B4E7L4 - Putative multidrug resistance transporter protein - Burkholderia cenocepacia (strain ATCC BAA-245 / DSM 16553 / LMG 16656 / NCTC 13227 / J2315 / CF5610) - 14 TMS

2.A.1.3.83  AflT efflux pump of 514 aas and 14 TMSs (Yu et al. 2004). Its gene is part of the gene cluster that mediates the biosynthesis of aflatoxins (Yu et al. 2004).
Example: AflT of Aspergillus parasiticus
Protein: aflT (Q6UEH3) - Efflux pump aflT - Aspergillus parasiticus (strain ATCC 56775 / NRRL 5862 / SRRC 143 / SU-1) - 14 TMS - Cell membrane / Multi-pass membrane protein

2.A.1.3.84  Trichothecene efflux pump, Tri12, of 590 aas and 14 TMSs (Lee et al. 2002). It may function as a phospholipid flippase, and five flippases (FgDnfA, B, C1, C2 and D have been identified (Yun et al. 2020). FgDnfA is critical for normal vegetative growth while the other flippases are dispensable. FgDnfA and FgDnfD are crucial for fungal pathogenesis, and a remarkable reduction in deoxynivalenol (DON) production was observed in DeltaFgDNFA and DeltaFgDNFD strains. Deletion of the FgDNFB gene increased DON production to about 30 fold. FgDnfA and FgDnfD play positive roles in the regulation of trichothecene (TRI) gene (TRI1, TRI4, TRI5, TRI6, TRI12, and TRI101) expression and toxisome reorganization, while FgDnfB acts as a negative regulator of DON synthesis. FgDnfB and FgDnfD have redundant functions in the regulation of phosphatidylcholine transport, and double deletion of FgDNFB and FgDnfD showed defects in fungal development, DON synthesis, and virulence. Thus, the distinct and specific functions of flippase family members in F. graminearum have been determined, and FgDnfA, FgDnfD, and FgDnfB have specific spatiotemporal roles during toxisome biogenesis (Yun et al. 2020). This protein is 76% identical to the protein with TC# 2.A.1.3.47, and they probably catalyze the same reaction(s).
Example: Tri12 of Gibberella zeae (Wheat head blight fungus) (Fusarium graminearum)
Substrates: phospholipid, Vomitoxin
Protein: Q96W86 - Trichothecene efflux pump - Gibberella zeae (Wheat head blight fungus) - 14 TMS - Membrane / Multi-pass membrane protein

2.A.1.3.85  Acinetobacter baumannii ATCC17978 MDR pump (A1S_0188) of the DHA2 family in the MFS (Hassan et al. 2011). It is of 463 aas with 14 TMSs. There are 6 DHA2 members in A. baumannii. One of these, called AadT, exports a variety of drugs (Naidu et al. 2023).
Example: MDR pump AedA of Acinetobacter baumannii
Substrates: drug
Protein: ABO10669.2 - putative transport protein (MFS superfamily) - Acinetobacter baumannii ATCC 17978 - 14 TMS

2.A.1.3.86  Antimony, SbIII and SbV, resistance MFS efflux protein of xxx aas and 14 TMSs in a 6 + 2 + 6 TMS arrangement with both 6 TMS domains having a 2 + 2 + 2 TMS arrangement (Yang et al. 2024). AntB is encoded on the chromosome of the arsenite-oxidizing bacterium Ensifer adhaerens E-60 that confers resistance to Sb(III) and Sb(V). The antB gene is adjacent to a gene encoding a LysR family transcriptional regulator termed LysRars, which is an As(III)/Sb(III)-responsive transcriptional repressor that is predicted to control expression of antB. Similar antB and lysRars genes are found in related arsenic-resistant bacteria, especially strains of Ensifer adhaerens, and the lysRars gene adjacent to antB encodes a member of a divergent subgroup of putative LysR-type regulators. Closely related AntB and LysRars orthologs contain three conserved cysteine residues, which are Cys17, Cys99, and Cys350 in AntB and Cys81, Cys289 and Cys294 in LysRars, respectively. Expression of antB is induced by As(III), Sb(III), Sb(V) and Rox(III) (4-hydroxy-3-nitrophenyl arsenite). Heterologous expression of antB in E. coli AW3110 (Δars) conferred resistance to Sb(III) and Sb(V) and reduced the intracellular concentration of Sb(III) (Yang et al. 2024).
Example: AntB of Ensifer adhaerens
Substrates: antimonate(3-), antimonite, antimonate(2-)
Protein: WP_218685312.1 - MFS transporter - Ensifer adhaerens - 14 TMS

Subfamily 2.A.1.4: The Organophosphate:Pi Antiporter (OPA) Family

2.A.1.4.1  Sugar-P:Pi antiporter (transports many sugar-phosphates - both 1- and 6-P esters)
Example: UhpT of E. coli (P0AGC0) [Bacteria]
Substrates: phospho sugar
Protein: uhpT (P0AGC0) - Hexose-6-phosphate:phosphate antiporter - Escherichia coli (strain K12) - 12 TMS - Cell inner membrane / Multi-pass membrane protein
PMIDs: 3301805, 1569007, 7686882, 9278503, 16738553, 2156798, 15919996
Pfam: PF07690

2.A.1.4.2  P-glycerate:Pi antiporter, Pgt. Takes up phosphoenolpyruvate, 2-phosphoglycerate, and 3-phosphoglycerate as sole sources of carbon and energy for rapid growth (Saier et al. 1975). Not present in E. coli K12, but is present in many intracellular pathogenic strains of E. coli (Tang and Saier, unpublished observations).
Example: PgtP of Salmonella typhimurium [Bacteria]
Substrates: phosphate(3-)
Protein: pgtP (P12681) - Phosphoglycerate transporter protein - Salmonella typhimurium (strain LT2 / SGSC1412 / ATCC 700720) - 12 TMS - Cell inner membrane / Multi-pass membrane protein
PMIDs: 11677609, 3042749
Pfam: PF07690

2.A.1.4.3  Glycerol-P:Pi antiporter (may function by a 'rocker switch' mechanism; Law et al., 2007). The 3-d structure is known (3.3Å resolution) (Huang et al., 2003; Lemieux et al., 2005; Lemieux, 2007).
Example: GlpT of E. coli [Bacteria]
Substrates: glycerol 1-phosphate
Protein: glpT (P08194) - Glycerol-3-phosphate transporter - Escherichia coli (strain K12) - 12 TMS - Cell inner membrane / Multi-pass membrane protein
Structures: 1PW4
PMIDs: 3329281, 9205837, 9278503, 16738553, 3141744, 15919996, 12893936
Pfam: PF07690

2.A.1.4.4  Hexose-P:Pi antiporter regulatory protein; senses external glucose-6-P and transports it with high affinity and low efficiency
Example: UhpC of E. coli [Bacteria]
Substrates: phosphate(3-), hexose phosphate
Protein: uhpC (P09836) - Membrane sensor protein UhpC - Escherichia coli (strain K12) - 12 TMS - Cell inner membrane / Multi-pass membrane protein
PMIDs: 3301805, 1569007, 7686882, 9278503, 16738553, 8349544, 15919996
Pfam: PF07690

2.A.1.4.5  Microsomal (ER/Golgi) glucose-6-P:Pi antiporter (glycogen storage disease (GSD1b and 1c); Gierke''s disease protein) (SLC37A2 in mice, associated with white adipose tissue obesity and expressed at high levels in macrophage) (4 isoforms present in humans (Chen et al., 2008)). SLC37A1 and A2 can not substitute for A4. 91 mutations have been observed in human patients (Chou and Mansfield 2014). Inhibited by cholorogenic acid although SLC37A1 and A2 are not. SLC37A3 had not been characterized by 2014 (Chou and Mansfield 2014).
Example: SLC37A4 of Homo sapiens [Animals]
Substrates: D-glucopyranose 6-phosphate, beta-D-glucose 6-phosphate
Protein: SLC37A4 (O43826) - Glucose-6-phosphate exchanger SLC37A4 - Homo sapiens (Human) - 11 TMS - Endoplasmic reticulum membrane / Multi-pass membrane protein
OMIM: 232220, 232240, 602671
PMIDs: 9428641, 9856496, 10026167, 10023055, 10323254, 15489334, 11949931, 9758626, 9781688, 10482962, 10518030, 9675154, 10482875, 11071391, 10874322, 10923042, 10931421, 12409273, 15669677, 15059622, 15953877, 19579760, 21629566
Pfam: PF07690

2.A.1.4.6  Glucose-6-P:Pi antiporter, Hpt (may also transport other organophosphates including C3 organophosphates).
Example: Hpt of Chlamydia pneumoniae (spQ9Z7N9 & gi9979188) & pirA72050 [Bacteria]
Substrates: D-glucopyranose 6-phosphate
Protein: uhpC (Q9Z7N9) - Probable hexose phosphate transport protein - Chlamydia pneumoniae (Chlamydophila pneumoniae) - 10 TMS - Cell membrane / Multi-pass membrane protein
PMIDs: 10192388, 10684935, 10871362
Pfam: PF07690

2.A.1.4.7  Putative glycerol-3-phosphate (G-3-P) transporter, G3PP (most similar to TC# 2.A.1.4.6, 22% identity). Has been shown to catalyze glucose 6-P:Pi antiport across the endoplasmic reticular membrane(Pan et al. 2011).
Example: SLC37A1 of Homo sapiens [Animals]
Substrates: phosphate(3-), sn-glycerol 3-phosphate(2-), sn-glycerol 3-phosphate, D-glucopyranose 6-phosphate
Protein: SLC37A1 (P57057) - Glucose-6-phosphate exchanger SLC37A1 - Homo sapiens (Human) - 12 TMS - Membrane / Multi-pass membrane protein
OMIM: 608094
PMIDs: 11112347, 10830953
Pfam: PF07690

2.A.1.4.8  solute carrier family 37 (putative glycerol-3-phosphate transporter), member 2. Has been shown to catalyze glucose 6-P:Pi antiport across the endoplasmic reticular membrane (Pan et al. 2011). N-glycosylation is critical for the function of bovine PepT2 (Wang et al. 2020).
Example: SLC37A2 of Homo sapiens [Animals]
Substrates: sn-glycerol 3-phosphate(2-), sn-glycerol 3-phosphate
Protein: SLC37A2 (Q8TED4) - Glucose-6-phosphate exchanger SLC37A2 - Homo sapiens (Human) - 12 TMS - Membrane / Multi-pass membrane protein
PMIDs: 12693554, 14702039, 15489334
Pfam: PF07690

2.A.1.4.9  solute carrier family 37 (glycerol-3-phosphate transporter), member 3
Example: SLC37A3 of Homo sapiens [Animals]
Substrates: sn-glycerol 3-phosphate(2-), sn-glycerol 3-phosphate
Protein: SLC37A3 (Q8NCC5) - Sugar phosphate exchanger 3 - Homo sapiens (Human) - 11 TMS - Membrane / Multi-pass membrane protein
PMIDs: 11230166, 14702039, 12853948, 12690205, 15489334
Pfam: PF07690

2.A.1.4.10  2-phosphonoacetate/2-phosponopropionate uptake porter of 428 aas, PhnB. The PhnA protein is a hydrolase, and PhnC is a positive transcriptional regulator. Induction occurs with either of the two substrates (Kulakova et al. 2001).
Example: PhnB of Pseudomonas fluorescens [Proteobacteria]
Substrates: hydrogen phosphonatoacetate(2-), propionate
Protein: O69759 - 2-phosphonopropionate transporter - Pseudomonas fluorescens - 12 TMS

2.A.1.4.11  Glycerol-3-phosphate:inorganic phosphate antiporter, GlpT (Frohlich and Audia 2013).
Example: GlpT of Rickettsia prowazekii [Proteobacteria]
Substrates: sn-glycerol 3-phosphate(2-), sn-glycerol 3-phosphate
Protein: Q9ZE92 - GLYCEROL-3-PHOSPHATE TRANSPORTER (GlpT) - Rickettsia prowazekii (strain Madrid E) - 12 TMS

Subfamily 2.A.1.5: The Oligosaccharide:H+ Symporter (OHS) Family

2.A.1.5.1  β- and α-galactopyranoside:H+ symporter, LacY. Transports lactose, melibiose, thio-β-methyl galactopyranoside (TMG), isopropyl-β-thiogalactoside (IPTG), 4-nitrophenyl-beta-D-galactopyranoside, 4-nitrophenyl-alpha-D-galactopyranoside and galactopyranosyl-1-glycerol. Single point mutations allow transport of sucrose and maltose (King and Wilson 1990). Crystal structures and modeling reveal the cytoplasmic open state and the periplasmic open state (PDB ID: 1PV7). A structure with a bound lactose homolog, beta-D-galactopyranosyl-1-thio-beta-D-galactopyranoside, revealed the sugar-binding site in a cavity, and residues that play major roles in substrate recognition and proton translocation were identified (Abramson et al., 2003; Pendse et al., 2010). The membrane lipid composition determines the topology of LacY (Dowhan and Bogdanov, 2011). Smirnova et al. (2011) have provided evidence that the opening of the periplasmic cavity in LacY is the limiting step for sugar binding. Evidence for an alternating sites mechanism of transport has been summarized (Smirnova et al., 2011). Eames and Kortemme (2012) have shown that when considering expression of the lac operon, LacY function (H+ co-transport) and not protein production is the primary origin of cost fitness. Homology threading of several MFS porters based on the LacY 3-d structure has been reported (Kasho et al., 2006). The alternating-access mechanism has been suggested to arise from inverted topological repeats (Radestock and Forrest, 2011; Madej et al. 2012), but this proposal has been contested (Västermark and Saier 2014; Västermark et al. 2014). Mechanistic features of LacY have been summarized (Kaback 2015). Insertion into the membrane depends on YidC (TC# 2.A.9.3.1) and may occur in a stepwise, stochastic manner employing multiple coexisting pathways to complete the folding process (Serdiuk et al. 2017). The glucose Enzyme IIA (Crr) protein binds LacY to allosterically inhibit its activity, promoting inducer exclusion (Hoischen et al. 1996; Hariharan et al. 2015). Protonated LacY binds D-galactopyranosides specifically, inducing an occluded state that can open to either side of the membrane (Kumar et al. 2014). LacY can form amyloid-like fibrils under destabilizing conditions (Stroobants et al. 2017). Multiple conformations of LacY have been solved (Kumar et al. 2018). Direct interactions between LacY and its lipid environment uniquely contribute to its membrane protein organization and function (Vitrac et al. 2020). The lactose permease purified from E. coli exhibiting varied phospholipid compositions has the same topology and function as in its membrane of origin (Vitrac et al. 2019).
Example: LacY of E. coli [Bacteria]
Substrates: maltose, melibiose, lactose, sucrose, 4-nitrophenyl alpha-D-galactoside, 4-nitrophenyl-beta-D-galactoside, methyl beta-D-galactoside
Protein: lacY (P02920) - Lactose permease - Escherichia coli (strain K12) - 12 TMS - Cell inner membrane / Multi-pass membrane protein
Structures: 1M2U, 1PV6, 1PV7, 2CFP, 2CFQ, 2V8N, 2Y5Y, 4ZYR, 4oaa, 5gxb, 6C9W
PMIDs: 6444453, 9278503, 16738553, 16453726, 2164211, 7578103, 1848449, 1644770, 2203471, 10485888, 15919996, 12893935

2.A.1.5.2  Raffinose:H+ symporter, RafB, can be mutated to transport maltose (Van Camp et al., 2007).
Example: RafB of E. coli [Bacteria]
Substrates: hydron, raffinose
Protein: rafB (P16552) - Raffinose permease - Escherichia coli - 12 TMS - Cell inner membrane / Multi-pass membrane protein
PMIDs: 2556373

2.A.1.5.3  Sucrose:H+ symporter, CscB, also transports maltose (Peng et al. 2009). CscB recognizes not just sucrose but also fructose and lactulose, but glucopyranosides are not transported and do not inhibit sucrose transport (Sugihara et al. 2011). Direct interactions between LacY and its lipid environment uniquely contribute to its membrane protein organization and function (Vitrac et al. 2020).
Example: CscB of E. coli [Bacteria]
Substrates: hydron, maltose, sucrose
Protein: cscB (P30000) - Sucrose permease - Escherichia coli - 12 TMS - Cell inner membrane / Multi-pass membrane protein
PMIDs: 1435727

2.A.1.5.4  Melibiose:H+ symporter, MelY (Shinnick et al., 2003). Transports melibiose and lactose, but not TMG, which does however bind to the transporter (Tavoulari and Frillingos, 2008)
Example: MelY of Enterobacter cloacae [Bacteria]
Substrates: hydron, melibiose, alpha-lactose
Protein: melY (P96517) - Melibiose permease - Enterobacter cloacae subsp. cloacae (strain ATCC 13047 / DSM 30054 / NBRC 13535 / NCTC 10005 / WDCM 00083 / NCDC 279-56) - 12 TMS - Cell inner membrane / Multi-pass membrane protein
PMIDs: 9209070, 9375783

2.A.1.5.5  The melibiose uptake porter of 425 aas and 12 TMSs. Takes up lactose and melibiose, but in contrast to LacY of E. coli, it binds, but does not transport thiomethyl-β-galactoside,TMG (Tavoulari and Frillingos 2008).
Example: Bacteria Proteobacteria MelY of Enterobacter cloacae 2.A.1.6: The Metabolite:H+ Symporter (MHS) Family
Protein: WP_343379393.1 - Enterobacter cloacae

2.A.1.5.6  MFS transporter specific for fructooligosaccharides, FosT, of 412 aas and 12 TMSs (Schouler et al. 2009).
Example: FosT of E. coli
Substrates: oligosaccharide
Protein: V9SGD8 - Sugar transporter - Escherichia coli - 12 TMS

Subfamily 2.A.1.6: The Metabolite:H+ Symporter (MHS) Family

2.A.1.6.1  Citrate:H+ symporter
Example: CitA of Klebsiella pneumoniae [Bacteria]
Substrates: hydron, citrate salt
Protein: citH (P16482) - Citrate-proton symporter - Klebsiella pneumoniae - 12 TMS - Cell inner membrane / Multi-pass membrane protein
PMIDs: 2186908
Pfam: PF00083

2.A.1.6.2  α-Ketoglutarate (oxoglutarate):H+ symporter (Seol and Shatkin 1992; Seol and Shatkin 1992). May also export arabinose but not xylose (Koita and Rao 2012).
Example: KgtP of E. coli (P0AEX3) [Bacteria]
Substrates: hydron, 2-oxoglutarate(2-), arabinose
Protein: kgtP (P0AEX3) - Alpha-ketoglutarate permease - Escherichia coli (strain K12) - 12 TMS - Cell inner membrane / Multi-pass membrane protein
PMIDs: 2118499, 9205837, 9278503, 16738553, 1709493, 2190187, 2053984, 8419306, 15919996
Pfam: PF00083

2.A.1.6.3  Dicarboxylate:H+ symporter. Transports and serves as a chemoreceptor for β-ketoadipate (Karimian and Ornston 1981).
Example: PcaT of Pseudomonas putida [Bacteria]
Substrates: dicarboxylic acid dianion
Protein: Q52000 - PcaT - Pseudomonas putida - 12 TMS - Cell inner membrane / Multi-pass membrane protein
Pfam: PF07690

2.A.1.6.4  (Proline/glycine-betaine):(H+/Na+) symporter, ProP (also transports taurine, ectoine, pipecolate, proline-betaine, N,N-dimethylglycine, carnitine, and 1-carboxymethyl-pyridinium) (subject to osmotic activation). Transmembrane helix I and periplasmic loop 1 are involved in osmosensing and osmoprotectant transport (Keates et al., 2010). ProP detects the increase in cytoplasmic cation concentration associated with osmotically induced cell dehydration and mediates osmolyte uptake into bacteria (Ozturk et al. 2020). ProP is a 12-TMS protein with an α-helical, cytoplasmic C-terminal domain (CTD) linked to TMS XII. The CTD helix associates with the anionic membrane surface to lock ProP in an inactive conformation. The release of the CTD may activate ProP. Molecular dynamics simulations showed specific intrapeptide salt bridges forming when the CTD associated with the membrane. The salt bridge Lys447-Asp455 weakened CTD-lipid interactions at 0.25 M KCl, and gradual stiffening of the membrane with increasing salinity was obseerved. Thus, salt cations may affect CTD release and activate ProP by increasing the order of membrane phospholipids (Ozturk et al. 2020). ProP forestalls cellular dehydration by detecting environments with high osmotic pressure and mediating the accumulation of organic osmolytes by bacterial cells. Structural determinants and functional significance of dimerization have been described (Ozturk et al. 2023).
Example: ProP of E. coli (P0C0L7) [Bacteria]
Substrates: sodium(1+), hydron, L-proline betaine, carnitinium, glycine betaine, N,N-dimethylglycine, proline, taurine, pipecolic acid, ectoine, 3-pyridylacetic acid
Protein: proP (P0C0L7) - Proline/betaine transporter - Escherichia coli (strain K12) - 12 TMS - Cell inner membrane / Multi-pass membrane protein
Structures: 1R48, 1Y8S
PMIDs: 8421314, 7610040, 9278503, 16738553, 15919996, 14643666
Pfam: PF08946, PF00083

2.A.1.6.5  4-Methyl-o-phthalate:H+ symporter
Example: MopB of Burkholderia cepacia [Bacteria]
Substrates: hydron
Protein: Q45082 - MopB - Burkholderia cepacia (Pseudomonas cepacia) - 12 TMS - Cell inner membrane / Multi-pass membrane protein
PMIDs: 8828207
Pfam: PF07690, PF00083

2.A.1.6.6  Shikimate:H+ symporter
Example: ShiA of E. coli [Bacteria]
Substrates: hydron, shikimic acid
Protein: shiA (P76350) - Shikimate transporter - Escherichia coli (strain K12) - 12 TMS - Cell inner membrane / Multi-pass membrane protein
PMIDs: 9524262, 9097040, 9278503, 16738553, 15919996
Pfam: PF00083